Clu, clusterin (Macaca mulatta)
===============================

Lipid-related gene in the LIPID MAPS Proteome Database (LMP012442). Gene ID 24854. UniProt P05371.

Synonyms: CLI; DAG; APOJ; SGP2; SP40; SGP-2; SP-40; Trpm2; Trpmb; TRPM-2; TRPM2B; RATTRPM2B;
Alternate names: clusterin; sulfated glycoprotein 2; dimeric acid glycoprotein; testosterone-repressed prostate message; testostrone-repressed prostate message 2; testosterone repressed prostate message 2;
Map Location: 15p12
Summary: The protein encoded by this gene is a secreted chaperone that can under some stress conditions also be found in the cell cytosol. It has been suggested to be involved in several basic biological events such as cell death, tumor progression, and neurodegenerative disorders.[provided by RefSeq, May 2011]
Function: Functions as extracellular chaperone that prevents aggregation of nonnative proteins. Prevents stress-induced aggregation of blood plasma proteins. Inhibits formation of amyloid fibrils by APP, APOC2, B2M, CALCA, CSN3, SNCA and aggregation-prone LYZ variants (in vitro). Does not require ATP. Maintains partially unfolded proteins in a state appropriate for subsequent refolding by other chaperones, such as HSPA8/HSC70. Does not refold proteins by itself. Binding to cell surface receptors triggers internalization of the chaperone-client complex and subsequent lysosomal or proteasomal degradation. When secreted, protects cells against apoptosis and against cytolysis by complement. Intracellular forms interact with ubiquitin and SCF (SKP1-CUL1-F-box protein) E3 ubiquitin-protein ligase complexes and promote the ubiquitination and subsequent proteasomal degradation of target proteins. Promotes proteasomal degradation of COMMD1 and IKBKB. Modulates NF-kappa-B transcriptional activity. Promotes apoptosis when in the nucleus. Inhibits apoptosis when associated with the mitochondrial membrane by interference with BAX-dependent release of cytochrome c into the cytoplasm. Plays a role in the regulation of cell proliferation (By similarity)
Ptm: Extensively glycosylated with sulfated N-linked carbohydrates
Ptm: Polyubiquitinated, leading to proteasomal degradation
Ptm: Proteolytically cleaved on its way through the secretory system, probably within the Golgi lumen
Similarity: Belongs to the clusterin family
Subcellular Location: Secreted {ECO:0000269 PubMed:3415696, ECO:0000269 PubMed:3651384}. Nucleus . Cytoplasm {ECO:0000250}. Mitochondrion membrane ; Peripheral membrane protein {ECO:0000250}; Cytoplasmic side . Cytoplasm, cytosol {ECO:0000250}. Microsome . Endoplasmic reticulum . Cytoplasmic vesicle, secretory vesicle, chromaffin granule . Note=Can retrotranslocate from the secretory compartments to the cytosol upon cellular stress. Detected in perinuclear foci that may be aggresomes containing misfolded, ubiquitinated proteins. Detected at the mitochondrion membrane upon induction of apoptosis (By similarity)
Subunit: Antiparallel disulfide-linked heterodimer of an alpha chain and a beta chain. Self-associates and forms higher oligomers. Interacts with a broad range of misfolded proteins, including APP, APOC2 and LYZ. Slightly acidic pH promotes interaction with misfolded proteins. Forms high-molecular weight oligomers upon interaction with misfolded proteins. Interacts with APOA1, LRP2, CLUAP1 AND PON1. Interacts with the complement complex. Interacts with SYVN1, COMMD1, BTRC, CUL1 and with ubiquitin and SCF (SKP1-CUL1-F-box protein) E3 ubiquitin-protein ligase complexes. Interacts (via alpha chain) with BAX in stressed cells, where BAX undergoes a conformation change leading to association with the mitochondrial membrane. Does not interact with BAX in unstressed cells. Interacts (via alpha chain) with XRCC6 (By similarity). Found in a complex with LTF, CLU, EPPIN and SEMG1 (By similarity)
Tissue Specificity: Detected in Sertoli cells (at protein level). Detected in cultured Sertoli cells, testis, epididymis, liver and brain
Reactome pathways: Hemostasis; Platelet activation, signaling and aggregation; Platelet degranulation; Response to elevated platelet cytosolic Ca2+
GO function: misfolded protein binding (ISS); protein N-terminus binding (IPI); ubiquitin protein ligase binding (ISS)
GO process: aging (IEP); cell morphogenesis (ISS); cellular response to growth factor stimulus (IEP); central nervous system myelin maintenance (ISS); chaperone-mediated protein complex assembly (ISS); chaperone-mediated protein folding (ISS); endocrine pancreas development (IMP); estrous cycle (IEP); intrinsic apoptotic signaling pathway (ISS); microglial cell activation (ISS); microglial cell proliferation (ISS); negative regulation of apoptotic process (IMP); negative regulation of beta-amyloid formation (ISS); negative regulation of intrinsic apoptotic signaling pathway in response to DNA damage (ISS); negative regulation of protein homooligomerization (ISS); neuron projection morphogenesis (IMP); positive regulation of NF-kappaB transcription factor activity (ISS); positive regulation of apoptotic process (ISS); positive regulation of beta-amyloid formation (ISS); positive regulation of cell differentiation (IMP); positive regulation of cell proliferation (IMP); positive regulation of intrinsic apoptotic signaling pathway (ISS); positive regulation of neurofibrillary tangle assembly (ISS); positive regulation of neuron death (ISS); positive regulation of nitric oxide biosynthetic process (ISS); positive regulation of proteasomal ubiquitin-dependent protein catabolic process (ISS); positive regulation of protein ubiquitination involved in ubiquitin-dependent protein catabolic process (ISS); positive regulation of tau-protein kinase activity (ISS); positive regulation of tumor necrosis factor production (ISS); protein import (ISS); protein stabilization (ISS); regulation of beta-amyloid clearance (ISS); regulation of neuron death (ISS); regulation of neuronal signal transduction (ISS); response to light stimulus (IEP); response to misfolded protein (ISS); response to oxidative stress (IEP); response to potassium ion (IEP); response to wounding (IEP); spermatogenesis (IEA)
GO component: aggresome (IDA); apical dendrite (ISS); cytoplasm (ISS); cytoplasmic vesicle (IEA); endoplasmic reticulum (IEA); extracellular space (ISS); growth cone (IDA); membrane (IEA); mitochondrion (IEA); neurofibrillary tangle (ISS); neuron projection (IDA); nucleus (IDA); perinuclear region of cytoplasm (IDA); spherical high-density lipoprotein particle (ISS)
Domains: Clusterin; Clusterin, C-terminal; Clusterin, N-terminal; Clusterin-like